Organism: Homo sapiens
Type: transporter
Location: Multi-pass membrane protein; Basolateral cell membrane
General function: Involved in ion transmembrane transporter activity
Specific function: Translocates a broad array of organic cations with various structures and molecular weights including the model compounds 1-methyl-4-phenylpyridinium (MPP), tetraethylammonium (TEA), N-1-methylnicotinamide (NMN), 4-(4-(dimethylamino)styryl)- N-methylpyridinium (ASP), the endogenous compounds choline, guanidine, histamine, epinephrine, adrenaline, noradrenaline and dopamine, and the drugs quinine, and metformin. The transport of organic cations is inhibited by a broad array of compounds like tetramethylammonium (TMA), cocaine, lidocaine, NMDA receptor antagonists, atropine, prazosin, cimetidine, TEA and NMN, guanidine, cimetidine, choline, procainamide, quinine, tetrabutylammonium, and tetrapentylammonium. Translocates organic cations in an electrogenic and pH-independent manner. Translocates organic cations across the plasma membrane in both directions. Transports the polyamines spermine and spermidine. Transports pramipexole across the basolateral membrane of the proximal tubular epithelial cells. The choline transport is activated by MMTS. Regulated by various intracellular signaling pathways including inhibition by protein kinase A activation, and endogenously activation by the calmodulin complex, the calmodulin- dependent kinase II and LCK tyrosine kinase
Domains: Sugar_tr (PF00083)

Associated metabolites:
Choline; Spermidine (PMID 8955087); Spermine (PMID 8955087); Nicotine (PMID 12606755, 9655880, 9808712); Reserpine (PMID 7990927); Nelfinavir (PMID 10681378); Indinavir (PMID 10681378); Cladribine (PMID 10825466); Disopyramide (PMID 9655880, 11758759); Norepinephrine (PMID 8898084, 9776363); Progesterone (PMID 12110607, 9830022); Gentian Violet (PMID 12606755); Pramipexole (PMID 15640376); Prazosin (PMID 12110607); Quinine (PMID 9187257, 9655880, 12176030, 11502595, 11553644, 12438515, 7990927, 8878062, 8898084, 8955087); Chlorpromazine (PMID 12606755); Cimetidine (PMID 9187257, 9655880, 12176030, 9195965, 9808712, 10082798, 11463829, 10385678); Caspofungin (PMID 15716364); Oxaliplatin (PMID 18788725); Guanidine (PMID 9195965, 11502595, 9808712); Amiloride (PMID 11758759); N-desmethylimatinib (PMID 19710702, 20147974, 18788725); Testosterone (PMID 9830022); O-Desmethylverapamil (D-702) (PMID 9187257, 9655880); Midazolam (PMID 9655880); Rocuronium (PMID 11408531); Estradiol (PMID 12110607, 9830022); Aciclovir (PMID 11861798); Quinidine (PMID 11408531, 12606755, 9187257, 9655880, 10027858, 15716364, 11060354, 11502595, 9808712, 8878062, 8898084, 8955087); Phenformin (PMID 12240953, 12130709); Amantadine (PMID 12606755, 9655880, 12438515, 15640376); Phenoxybenzamine (PMID 12110607); Cytarabine (PMID 10825466); Dopamine (PMID 12606755, 9655880, 11758759, 8898084, 9776363); Ganciclovir (PMID 11861798); Probenecid (PMID 11502595); Procainamide (PMID 12606755, 9187257, 9655880, 12176030, 10216142, 9195965, 12438515, 11758759, 7990927, 15640376); Desipramine (PMID 9655880, 11502595, 7990927); Acebutolol (PMID 9655880); Tubocurarine (PMID 8955087); Saquinavir (PMID 10681378); Pancuronium (PMID 9187257, 8955087); Vecuronium (PMID 9187257, 9655880); Acepromazine (PMID 12606755); Pipotiazine (PMID 12606755); Thioproperazine (PMID 12606755); Thiothixene (PMID 12606755); Taurocholic acid (PMID 9187257); Thymidine (PMID 9187257); Dimethylamino

Pathways:
Lamivudine Metabolism Pathway (SMP00649); Tramadol Metabolism Pathway (SMP00637)

Gene Ontology:
Component: integral to membrane; intrinsic to membrane; membrane part; membrane; cell part
Function: ion transmembrane transporter activity; substrate-specific transmembrane transporter activity; transmembrane transporter activity; transporter activity
Process: establishment of localization; ion transport; transport; transmembrane transport

References:
PMID 14574404, PMID 14702039, PMID 15489334, PMID 9260930, PMID 16272756, PMID 9187257, PMID 11388889, PMID 9655880, PMID 11408531, PMID 15389554, PMID 16263091, PMID 16436500, PMID 16581093, PMID 17635184, PMID 12439218, PMID 12719534, PMID 14697261, PMID 15499200

Protein: Solute carrier family 22 member 1 (gene SLC22A1, UniProt O15245, HMDBP02574, locus 6q26); also called Organic cation transporter 1, hOCT1